# norR regulon

Organism: Escherichia coli str. K-12 substr. MG1655
Source: Abasy Atlas

Activated targets (2):
- norW (b2711), NADH:flavorubredoxin reductase: strong evidence
- norV (b2710), flavorubredoxin: strong evidence

Repressed targets (1):
- norR (b2709), NorR DNA-binding transcriptional dual regulator: strong evidence

Regulator gene: b2709, DNA-binding transcriptional dual regulator NorR
